Epstein–Barr Virus Lytic Reactivation Activates B Cells Polyclonally and Induces Activation-Induced Cytidine Deaminase Expression: A Mechanism Underlying Autoimmunity and Its Contribution to Graves' Disease
Epstein–Barr Virus Lytic Reactivation Activates B Cells Polyclonally and Induces Activation-Induced Cytidine Deaminase Expression: A Mechanism Underlying Autoimmunity and Its Contribution to Graves' Disease. Keiko Nagata, et al. Viral Immunol. 2017 Apr 1;30(3):240-249. PMC5393416, F6

The pathway for EBV reactivation-induced Ig production. [1] B cells are infected by EBV released by preexisted plasma cells. [2] Newly infected cells become latency 3 and express LMP1. LMP1 activates host cells (polyclonal B cell activation). [3] LMP1 stimulates AID expression through NF-κB, which enables to produce class-switched Ig. [4] EBV reactivation induces plasma cell differentiation and Ig production. CSR, class-switch recombination; NF-κB, nuclear factor kappa B.

Text mining of the figure suggests these Homo sapiens genes: PDLIM7, CD40LG, IGHE, MORF4, SCARA3
